# Ilexolide A
KEGG compound C08957

[Properties]
- Formula: C35H54O7
- Exact mass: 586.3870
- Mol weight: 586.80

[Classification]
- Phytochemical compounds > Terpenoids > Triterpenoids (C30) > Ursanes

[Cross-references]
- CAS: 85344-31-6
- PubChem: 11149
- KNApSAcK: C00003531
- NIKKAJI: J2.767.490I
